Organism: Fusobacterium nucleatum subsp. nucleatum (strain ATCC 25586 / DSM 15643 / BCRC 10681 / CIP 101130 / JCM 8532 / KCTC 2640 / LMG 13131 / VPI 4355)

Sub-pathway: L-tryptophan from chorismate
Step 5 of 5: Tryptophan synthase beta chain, gene trpB (FN0317), UniProt Q8RGH8, EC 4.2.1.20
  (1S,2R)-1-C-(indol-3-yl)glycerol 3-phosphate + L-serine = D-glyceraldehyde 3-phosphate + L-tryptophan + H2O [RHEA:10532]
  Cofactors: pyridoxal 5'-phosphate
  Evidence for the pathway: by sequence model

Pathway: L-tryptophan biosynthesis (amino-acid biosynthesis) in Fusobacterium nucleatum subsp. nucleatum (strain ATCC 25586 / DSM 15643 / BCRC 10681 / CIP 101130 / JCM 8532 / KCTC 2640 / LMG 13131 / VPI 4355).
